Pathway: fatty acid biosynthesis
Organism: Parabacteroides distasonis (strain ATCC 8503 / DSM 20701 / CIP 104284 / JCM 5825 / NCTC 11152)

Class: Lipid metabolism

Member: Beta-ketoacyl-[acyl-carrier-protein] synthase III, gene fabH (BDI_2436), UniProt A6LEP7, EC 2.3.1.180
  malonyl-[ACP] + acetyl-CoA + H(+) = 3-oxobutanoyl-[ACP] + CO2 + CoA [RHEA:12080]
  Location: Cytoplasm
  Evidence for the pathway: by sequence model
